Curated chemical-gene interactions, Comparative Toxicogenomics Database
Organism: organism not stated

The compound affects the expression of:
- CXCL10, PLAUR, SERPINE1 (PMID 21788198)

The compound results in decreased expression of:
- CCL2, KDR (PMID 21788198)

The compound results in decreased activity of protein:
- TEK (PMID 21788198)

Compound: Maneb (MeSH D008344)
